CGS 9343B
Homo sapiens, Comparative Toxicogenomics Database, MeSH C052087

Effects on cell and tissue processes:
- CGS 9343B inhibits the reaction [Cadmium Chloride results in increased positive regulation of apoptotic process], in Osteoblasts, Cell Line, Tumor (PMID 27558804)
- CGS 9343B inhibits the reaction [Calcium results in increased positive regulation of cyclic-nucleotide phosphodiesterase activity], in Osteoblasts, Cell Line, Tumor (PMID 27558804)
- CGS 9343B inhibits the reaction [Cadmium Chloride results in increased positive regulation of ERK1 and ERK2 cascade], in Osteoblasts, Cell Line, Tumor (PMID 27558804)
